A KEGG ortholog group

Pathways
- Polycomb repressive complex (map03083)

Functional classification
- KEGG Orthology (KO) > Brite Hierarchies > Protein families: genetic information processing > Transcription factors
- KEGG Orthology (KO) > Brite Hierarchies > Protein families: genetic information processing > Chromosome and associated proteins
- Transcription factors > Eukaryotic type > Zinc finger > Cys2His2 others
- Chromosome and associated proteins > Eukaryotic type > Histone modification proteins > Polycomb repressive complex (PRC) and associated proteins > PRC2.2

This ortholog is zinc finger protein AEBP2.
KEGG ortholog K17452
Symbol: AEBP2

Genes in model organisms
- Homo sapiens (human): AEBP2
- Mus musculus (house mouse): Aebp2
- Drosophila melanogaster (fruit fly): jing
- Rattus norvegicus (rat): Aebp2
- Danio rerio (zebrafish): aebp2

References
- Kim H et al. AEBP2 as a potential targeting protein for Polycomb Repression Complex PRC2. Nucleic Acids Res 37:2940-50 (2009) doi:10.1093/nar/gkp149
- Cao R and Zhang Y. SUZ12 is required for both the histone methyltransferase activity and the silencing function of the EED-EZH2 complex. Mol Cell 15:57-67 (2004) doi:10.1016/j.molcel.2004.06.020
